Organism: Mammalia
Source: CORUM 5.0

Subunits:
1. Gnaq
2. Gnb5
3. RGS7

Complex: RGS7-Gbeta5-Galphaq complex